A KEGG BRITE hierarchy (part 17 of 34)

## 2. Transferase reactions
    2.3.1.17
      R00487 Acetyl-CoA + L-Aspartate  CoA + N-Acetyl-L-aspartate
    2.3.1.18
      R02616 Acetyl-CoA + beta-D-Galactoside  CoA + 6-Acetyl-beta-D-galactoside
    2.3.1.19
      R01174 Butanoyl-CoA + Orthophosphate  CoA + Butanoylphosphate
    2.3.1.20
      R02251 Triacylglycerol + CoA  1,2-Diacyl-sn-glycerol + Acyl-CoA
      R02694 2,3-Dehydroacyl-CoA + 1,2-Diacyl-sn-glycerol  CoA + Triacylglycerol
      R09474 Long-chain acyl-CoA  Wax ester
    2.3.1.21
      R01923 Palmitoyl-CoA + L-Carnitine  CoA + L-Palmitoylcarnitine
    2.3.1.22
      R01368 Acyl-CoA + 2-Acylglycerol  CoA + Diacylglycerol
      R03755 Acyl-CoA + 1-Acylglycerol  CoA + 1,2-Diacyl-sn-glycerol
      R03756 2,3-Dehydroacyl-CoA + 1-Acylglycerol  CoA + 1,2-Diacyl-sn-glycerol
      R03838 2,3-Dehydroacyl-CoA + 2-Acylglycerol  CoA + 1,2-Diacyl-sn-glycerol
    2.3.1.23
      R01318 Acyl-CoA + 1-Acyl-sn-glycero-3-phosphocholine  CoA + Phosphatidylcholine
      R03438 Acyl-CoA + 1-Organyl-2-lyso-sn-glycero-3-phosphocholine  CoA + 1-Radyl-2-acyl-sn-glycero-3-phosphocholine
      R04480 Phosphatidylethanolamine + CoA  1-Acyl-sn-glycero-3-phosphoethanolamine + Acyl-CoA
    2.3.1.24
      R01496 Acyl-CoA + Sphingosine  CoA + N-Acylsphingosine
      R02543 Acyl-CoA + Sphingosyl-phosphocholine  CoA + Sphingomyelin
      R06517 Acyl-CoA + Sphinganine  CoA + Dihydroceramide
    2.3.1.25
      R03109 Acyl-CoA + 1-(1-Alkenyl)-sn-glycero-3-phosphocholine  CoA + Plasmenylcholine
    2.3.1.26
      R12496 Long-chain acyl-CoA + Sterol  CoA + Long-chain 3-hydroxysterol ester
      R01461 Acyl-CoA + Cholesterol  CoA + Cholesterol ester
    2.3.1.27
      R02837 Acetyl-CoA + Cortisol  CoA + Cortisol 21-acetate
    2.3.1.28
      R03065 Acetyl-CoA + Chloramphenicol  CoA + Chloramphenicol 3-acetate
    2.3.1.29
      R00371 Acetyl-CoA + Glycine  CoA + L-2-Amino-3-oxobutanoic acid
    2.3.1.30
      R00586 L-Serine + Acetyl-CoA  O-Acetyl-L-serine + CoA
    2.3.1.31
      R01776 Acetyl-CoA + L-Homoserine  CoA + O-Acetyl-L-homoserine
    2.3.1.32
      R01620 Acetyl phosphate + L-Lysine  Orthophosphate + N6-Acetyl-L-lysine
    2.3.1.33
      R01160 Acetyl-CoA + L-Histidine  CoA + N-Acetyl-L-histidine
    2.3.1.34
      R02481 Acetyl-CoA + D-Tryptophan  CoA + N-Acetyl-D-tryptophan
    2.3.1.35
      R02282 N-Acetylornithine + L-Glutamate  L-Ornithine + N-Acetyl-L-glutamate
    2.3.1.36
      R02191 Acetyl-CoA + D-Amino acid  CoA + N-Acetyl-D-amino acid
      R03903 Acetyl-CoA + D-Phenylalanine  CoA + N-Acetyl-D-phenylalanine
    2.3.1.37
      R00830 Succinyl-CoA + Glycine  5-Aminolevulinate + CoA + CO2
    2.3.1.38
      R01624 Acetyl-CoA + Acyl-carrier protein  CoA + Acetyl-[acyl-carrier protein]
    2.3.1.39
      R01626 Malonyl-CoA + Acyl-carrier protein  CoA + Malonyl-[acyl-carrier protein]
    2.3.1.40
      R04864 Acyl-[acyl-carrier protein] + 2-Acyl-sn-glycero-3-phosphoethanolamine  Acyl-carrier protein + Phosphatidylethanolamine
    2.3.1.41
      R02768 Acyl-[acyl-carrier protein] + Malonyl-[acyl-carrier protein]  3-Oxoacyl-[acyl-carrier protein] + CO2 + Acyl-carrier protein
      R04355 Acetyl-[acyl-carrier protein] + Malonyl-[acyl-carrier protein]  Acetoacetyl-[acp] + CO2 + Acyl-carrier protein
      R04726 Dodecanoyl-[acyl-carrier protein] + Malonyl-[acyl-carrier protein]  3-Oxotetradecanoyl-[acp] + CO2 + Acyl-carrier protein
      R04952 Butyryl-[acp] + Malonyl-[acyl-carrier protein]  3-Oxohexanoyl-[acp] + CO2 + Acyl-carrier protein
      R04957 Hexanoyl-[acp] + Malonyl-[acyl-carrier protein]  3-Oxooctanoyl-[acp] + CO2 + Acyl-carrier protein
      R04960 Octanoyl-[acp] + Malonyl-[acyl-carrier protein]  3-Oxodecanoyl-[acp] + CO2 + Acyl-carrier protein
      R04963 Decanoyl-[acp] + Malonyl-[acyl-carrier protein]  3-Oxododecanoyl-[acp] + CO2 + Acyl-carrier protein
      R04968 Tetradecanoyl-[acp] + Malonyl-[acyl-carrier protein]  3-Oxohexadecanoyl-[acp] + CO2 + Acyl-carrier protein
      R07762 Hexadecanoyl-[acp] + Malonyl-[acyl-carrier protein]  3-Oxostearoyl-[acp] + Acyl-carrier protein + CO2
      R10115 Malonyl-[acp] methyl ester + Malonyl-[acyl-carrier protein]  3-Ketoglutaryl-[acp] methyl ester + CO2 + Acyl-carrier protein
      R10119 Glutaryl-[acp] methyl ester + Malonyl-[acyl-carrier protein]  3-Ketopimeloyl-[acp] methyl ester + CO2 + Acyl-carrier protein
    2.3.1.42
      R01013 Acyl-CoA + Glycerone phosphate  CoA + Acylglycerone phosphate
    2.3.1.43
      R02114 Phosphatidylcholine + Sterol  1-Acyl-sn-glycero-3-phosphocholine + Steryl ester
    2.3.1.44
      R01806 Acetyl-CoA + N-Acetylneuraminate  CoA + N-Acetyl-4-O-acetylneuraminate
    2.3.1.45
      R13416 Acetyl-CoA + CMP-N-acetylneuraminate  CoA + CMP-N-acetyl-9-O-acetyl-beta-neuraminate
    2.3.1.46
      R01777 Succinyl-CoA + L-Homoserine  CoA + O-Succinyl-L-homoserine
    2.3.1.47
      R03210 Pimeloyl-CoA + L-Alanine  8-Amino-7-oxononanoate + CoA + CO2
      R10124 Pimeloyl-[acyl-carrier protein] + L-Alanine  8-Amino-7-oxononanoate + Acyl-carrier protein + CO2
    2.3.1.48
      R03552 Acetyl-CoA + Histone-L-lysine  CoA + Histone N6-acetyl-L-lysine
    2.3.1.49
      R04588 S-Acetylphosphopantetheine + Holo-[citrate (pro-3S)-lyase]  Pantetheine 4'-phosphate + Acetyl-[citrate (pro-3S)-lyase]
    2.3.1.50
      R01281 Palmitoyl-CoA + L-Serine  3-Dehydrosphinganine + CoA + CO2
    2.3.1.51
      R02241 Phosphatidate + CoA  1-Acyl-sn-glycerol 3-phosphate + Acyl-CoA
      R02760 2,3-Dehydroacyl-CoA + 1-Acyl-sn-glycerol 3-phosphate  CoA + Phosphatidate
      R09381 Acyl-[acyl-carrier protein] + 1-Acyl-sn-glycerol 3-phosphate  Acyl-carrier protein + Phosphatidate
    2.3.1.52
      R02242 Acyl-CoA + 2-Acyl-sn-glycerol 3-phosphate  CoA + Phosphatidate
    2.3.1.53
      R00693 Acetyl-CoA + L-Phenylalanine  CoA + N-Acetyl-L-phenylalanine
    2.3.1.54
      R00212 Acetyl-CoA + Formate  CoA + Pyruvate
      R06987 2-Oxobutanoate + CoA  Propanoyl-CoA + Formate
    2.3.1.56
      R04271 N-Hydroxy-4-acetylaminobiphenyl + N-Hydroxy-4-aminobiphenyl  N-Hydroxy-4-aminobiphenyl + N-Acetoxy-4-aminobiphenyl
    2.3.1.57
      R03910 Acetyl-CoA + Alkane-alpha,omega-diamine  CoA + N-Acetyldiamine
      R01154 Acetyl-CoA + Putrescine  CoA + N-Acetylputrescine
    2.3.1.58
      R04211 Oxalyl-CoA + L-2,3-Diaminopropanoate  CoA + 3-(Carboxycarbonylamino)-L-alanine
    2.3.1.59
      R03056 Acetyl-CoA + Gentamicin C1a  CoA + N2'-Acetylgentamicin C1a
    2.3.1.60
      R03767 Acetyl-CoA + Gentamicin C  CoA + N3-Acetylgentamicin C
    2.3.1.61
      R02570 Succinyl-CoA + Enzyme N6-(dihydrolipoyl)lysine  CoA + [Dihydrolipoyllysine-residue succinyltransferase] S-succinyldihydrolipoyllysine
      R02571 Glutaryl-CoA + Enzyme N6-(dihydrolipoyl)lysine  CoA + [Dihydrolipoyllysine-residue succinyltransferase] S-glutaryldihydrolipoyllysine
    2.3.1.62
      R01319 Acyl-CoA + 2-Acyl-sn-glycero-3-phosphocholine  CoA + Phosphatidylcholine
    2.3.1.63
      R03438 Acyl-CoA + 1-Organyl-2-lyso-sn-glycero-3-phosphocholine  CoA + 1-Radyl-2-acyl-sn-glycero-3-phosphocholine
    2.3.1.64
      R01617 p-Coumaroyl-CoA + Agmatine  p-Coumaroylagmatine + CoA
      R09255 Feruloyl-CoA + Agmatine  CoA + Feruloylagmatine
    2.3.1.65
      R03718 Choloyl-CoA + Glycine  CoA + Glycocholate
      R03720 Choloyl-CoA + Taurine  CoA + Taurocholate
      R08744 Chenodeoxycholoyl-CoA + Glycine  Glycochenodeoxycholate + CoA
      R08745 Chenodeoxycholoyl-CoA + Taurine  Taurochenodeoxycholate + CoA
    2.3.1.66
      R01089 Acetyl-CoA + L-Leucine  CoA + N-Acetyl-L-leucine
    2.3.1.67
      R03437 Acetyl-CoA + 1-Organyl-2-lyso-sn-glycero-3-phosphocholine  CoA + 2-Acetyl-1-alkyl-sn-glycero-3-phosphocholine
    2.3.1.68
      R00577 Acyl-CoA + L-Glutamine  CoA + N-Acyl-L-glutamine
    2.3.1.69
      R03017 Acetyl-CoA + Monoterpenol  CoA + Monoterpenol acetate ester
      R08530 Acetyl-CoA + (-)-Menthol  CoA + (-)-Menthyl acetate
      R08531 Acetyl-CoA + (+)-Neomenthol  CoA + Neomenthyl acetate
      R08532 Acetyl-CoA + (+)-Borneol  CoA + Bornyl acetate
    2.3.1.71
      R02452 Benzoyl-CoA + Glycine  CoA + Hippurate
    2.3.1.72
      R04333 Indole-3-acetyl-beta-1-D-glucoside + myo-Inositol  D-Glucose + Indole-3-acetyl-myo-inositol
    2.3.1.73
      R02693 1,2-Diacyl-sn-glycerol + Sterol  1-Acylglycerol + Steryl ester
      R02692 1,2-Diacyl-sn-glycerol + Cholesterol  1-Acylglycerol + Cholesterol ester
    2.3.1.74
      R01613 p-Coumaroyl-CoA + 3 Malonyl-CoA  Naringenin chalcone + 4 CoA + 3 CO2
      R07987 Cinnamoyl-CoA + 3 Malonyl-CoA  Pinocembrin chalcone + 4 CoA + 3 CO2
      R07988 Caffeoyl-CoA + 3 Malonyl-CoA  Eriodictyol chalcone + 4 CoA + 3 CO2
      R07989 Feruloyl-CoA + 3 Malonyl-CoA  Homoeriodictyol chalcone + 4 CoA + 3 CO2
      R12117 Dihydro-4-coumaroyl-CoA + 3 Malonyl-CoA  Phloretin + 4 CoA + 3 CO2
      R12915 1-Methylpyrrolinium + 2 Malonyl-CoA + H2O  4-(1-Methyl-2-pyrrolidinyl)-3-oxobutanoate + 2 CoA + 2 CO2 + H+
    2.3.1.75
      R01999 Acyl-CoA + Long-chain alcohol  CoA + Long-chain alcohol wax ester
      R13459 Long-chain acyl-CoA + Long-chain alcohol  CoA + Wax ester
    2.3.1.76
      R02366 Acyl-CoA + Retinol  CoA + Retinyl ester
      R02367 Palmitoyl-CoA + Retinol  CoA + Retinyl palmitate
      R08381 Palmitoyl-CoA + 11-cis-Retinol  CoA + 11-cis-Retinyl palmitate
    2.3.1.77
      R04055 Triacylglycerol + 3beta-Hydroxysteroid  Diacylglycerol + 3beta-Hydroxysteroid ester
    2.3.1.78
      R04466 Acetyl-CoA + Heparan sulfate alpha-D-glucosaminide  CoA + Heparan sulfate N-acetyl-alpha-D-glucosaminide
      R07815 Acetyl-CoA + G13037  CoA + G13038
    2.3.1.79
      R01556 Acetyl-CoA + Maltose  CoA + Acetyl-maltose
      R06251 Acetyl-CoA + Maltose  CoA + Acetyl-maltose
    2.3.1.80
      R04950 Acetyl-CoA + S-Substituted L-cysteine  CoA + S-Substituted N-acetyl-L-cysteine
    2.3.1.81
      R04348 Acetyl-CoA + 2-Deoxystreptamine antibiotic  CoA + N3-Acetyl-2-deoxystreptamine antibiotic
      R03767 Acetyl-CoA + Gentamicin C  CoA + N3-Acetylgentamicin C
    2.3.1.82
      R01889 Acetyl-CoA + Kanamycin B  CoA + N6'-Acetylkanamycin-B
    2.3.1.83
      R04227 Phosphatidylcholine + Dolichol  Acyldolichol + 1-Acyl-sn-glycero-3-phosphocholine
    2.3.1.84
      R00627 Acetyl-CoA + Alcohol  CoA + Acetic ester
    2.3.1.85
      R05188 Acetyl-CoA + n Malonyl-CoA + 2n NADPH + 2n H+  Long-chain fatty acid + n CO2 + 2n NADP+ + (n+1) CoA + n H2O
      R01624 Acetyl-CoA + Acyl-carrier protein  CoA + Acetyl-[acyl-carrier protein]
      R01626 Malonyl-CoA + Acyl-carrier protein  CoA + Malonyl-[acyl-carrier protein]
      R01706 Hexadecanoyl-[acp] + H2O  Acyl-carrier protein + Hexadecanoic acid
      R04355 Acetyl-[acyl-carrier protein] + Malonyl-[acyl-carrier protein]  Acetoacetyl-[acp] + CO2 + Acyl-carrier protein
      R04428 (3R)-3-Hydroxybutanoyl-[acyl-carrier protein]  But-2-enoyl-[acyl-carrier protein] + H2O
      R04430 Butyryl-[acp] + NADP+  But-2-enoyl-[acyl-carrier protein] + NADPH + H+
      R04533 (3R)-3-Hydroxybutanoyl-[acyl-carrier protein] + NADP+  Acetoacetyl-[acp] + NADPH + H+
      R04534 (3R)-3-Hydroxydecanoyl-[acyl-carrier protein] + NADP+  3-Oxodecanoyl-[acp] + NADPH
      R04535 (3R)-3-Hydroxydecanoyl-[acyl-carrier protein]  trans-Dec-2-enoyl-[acp] + H2O
      R04536 (3R)-3-Hydroxyoctanoyl-[acyl-carrier protein] + NADP+  3-Oxooctanoyl-[acp] + NADPH + H+
      R04537 (3R)-3-Hydroxyoctanoyl-[acyl-carrier protein]  trans-Oct-2-enoyl-[acp] + H2O
      R04543 (3R)-3-Hydroxypalmitoyl-[acyl-carrier protein] + NADP+  3-Oxohexadecanoyl-[acp] + NADPH + H+
      R04544 (3R)-3-Hydroxypalmitoyl-[acyl-carrier protein]  trans-Hexadec-2-enoyl-[acp] + H2O
      R04566 (3R)-3-Hydroxytetradecanoyl-[acyl-carrier protein] + NADP+  3-Oxotetradecanoyl-[acp] + NADPH + H+
      R04568 (3R)-3-Hydroxytetradecanoyl-[acyl-carrier protein]  trans-Tetradec-2-enoyl-[acp] + H2O
      R04725 Dodecanoyl-[acyl-carrier protein] + NADP+  trans-Dodec-2-enoyl-[acp] + NADPH + H+
      R04726 Dodecanoyl-[acyl-carrier protein] + Malonyl-[acyl-carrier protein]  3-Oxotetradecanoyl-[acp] + CO2 + Acyl-carrier protein
      R04952 Butyryl-[acp] + Malonyl-[acyl-carrier protein]  3-Oxohexanoyl-[acp] + CO2 + Acyl-carrier protein
      R04953 (3R)-3-Hydroxyhexanoyl-[acyl-carrier protein] + NADP+  3-Oxohexanoyl-[acp] + NADPH + H+
      R04954 (3R)-3-Hydroxyhexanoyl-[acyl-carrier protein]  trans-Hex-2-enoyl-[acp] + H2O
      R04956 Hexanoyl-[acp] + NADP+  trans-Hex-2-enoyl-[acp] + NADPH + H+
      R04957 Hexanoyl-[acp] + Malonyl-[acyl-carrier protein]  3-Oxooctanoyl-[acp] + CO2 + Acyl-carrier protein
      R04959 Octanoyl-[acp] + NADP+  trans-Oct-2-enoyl-[acp] + NADPH + H+
      R04960 Octanoyl-[acp] + Malonyl-[acyl-carrier protein]  3-Oxodecanoyl-[acp] + CO2 + Acyl-carrier protein
      R04962 Decanoyl-[acp] + NADP+  trans-Dec-2-enoyl-[acp] + NADPH + H+
      R04963 Decanoyl-[acp] + Malonyl-[acyl-carrier protein]  3-Oxododecanoyl-[acp] + CO2 + Acyl-carrier protein
      R04964 (3R)-3-Hydroxydodecanoyl-[acyl-carrier protein] + NADP+  3-Oxododecanoyl-[acp] + NADPH + H+
      R04965 (3R)-3-Hydroxydodecanoyl-[acyl-carrier protein]  trans-Dodec-2-enoyl-[acp] + H2O
      R04967 Tetradecanoyl-[acp] + NADP+  trans-Tetradec-2-enoyl-[acp] + NADPH + H+
      R04968 Tetradecanoyl-[acp] + Malonyl-[acyl-carrier protein]  3-Oxohexadecanoyl-[acp] + CO2 + Acyl-carrier protein
      R04970 Hexadecanoyl-[acp] + NADP+  trans-Hexadec-2-enoyl-[acp] + NADPH + H+
    2.3.1.86
      R05190 Acetyl-CoA + n Malonyl-CoA + 2n NADPH + 4n H+  Long-chain acyl-CoA + n CoA + n CO2 + 2n NADP+ + n H2O
      R01624 Acetyl-CoA + Acyl-carrier protein  CoA + Acetyl-[acyl-carrier protein]
      R01626 Malonyl-CoA + Acyl-carrier protein  CoA + Malonyl-[acyl-carrier protein]
      R04355 Acetyl-[acyl-carrier protein] + Malonyl-[acyl-carrier protein]  Acetoacetyl-[acp] + CO2 + Acyl-carrier protein
      R04428 (3R)-3-Hydroxybutanoyl-[acyl-carrier protein]  But-2-enoyl-[acyl-carrier protein] + H2O
      R04430 Butyryl-[acp] + NADP+  But-2-enoyl-[acyl-carrier protein] + NADPH + H+
      R04533 (3R)-3-Hydroxybutanoyl-[acyl-carrier protein] + NADP+  Acetoacetyl-[acp] + NADPH + H+
      R04534 (3R)-3-Hydroxydecanoyl-[acyl-carrier protein] + NADP+  3-Oxodecanoyl-[acp] + NADPH
      R04535 (3R)-3-Hydroxydecanoyl-[acyl-carrier protein]  trans-Dec-2-enoyl-[acp] + H2O
      R04536 (3R)-3-Hydroxyoctanoyl-[acyl-carrier protein] + NADP+  3-Oxooctanoyl-[acp] + NADPH + H+
      R04537 (3R)-3-Hydroxyoctanoyl-[acyl-carrier protein]  trans-Oct-2-enoyl-[acp] + H2O
      R04543 (3R)-3-Hydroxypalmitoyl-[acyl-carrier protein] + NADP+  3-Oxohexadecanoyl-[acp] + NADPH + H+
      R04544 (3R)-3-Hydroxypalmitoyl-[acyl-carrier protein]  trans-Hexadec-2-enoyl-[acp] + H2O
      R04566 (3R)-3-Hydroxytetradecanoyl-[acyl-carrier protein] + NADP+  3-Oxotetradecanoyl-[acp] + NADPH + H+
      R04568 (3R)-3-Hydroxytetradecanoyl-[acyl-carrier protein]  trans-Tetradec-2-enoyl-[acp] + H2O
      R04725 Dodecanoyl-[acyl-carrier protein] + NADP+  trans-Dodec-2-enoyl-[acp] + NADPH + H+
      R04726 Dodecanoyl-[acyl-carrier protein] + Malonyl-[acyl-carrier protein]  3-Oxotetradecanoyl-[acp] + CO2 + Acyl-carrier protein
      R04952 Butyryl-[acp] + Malonyl-[acyl-carrier protein]  3-Oxohexanoyl-[acp] + CO2 + Acyl-carrier protein
      R04953 (3R)-3-Hydroxyhexanoyl-[acyl-carrier protein] + NADP+  3-Oxohexanoyl-[acp] + NADPH + H+
      R04954 (3R)-3-Hydroxyhexanoyl-[acyl-carrier protein]  trans-Hex-2-enoyl-[acp] + H2O
      R04956 Hexanoyl-[acp] + NADP+  trans-Hex-2-enoyl-[acp] + NADPH + H+
      R04957 Hexanoyl-[acp] + Malonyl-[acyl-carrier protein]  3-Oxooctanoyl-[acp] + CO2 + Acyl-carrier protein
      R04959 Octanoyl-[acp] + NADP+  trans-Oct-2-enoyl-[acp] + NADPH + H+
      R04960 Octanoyl-[acp] + Malonyl-[acyl-carrier protein]  3-Oxodecanoyl-[acp] + CO2 + Acyl-carrier protein
      R04962 Decanoyl-[acp] + NADP+  trans-Dec-2-enoyl-[acp] + NADPH + H+
      R04963 Decanoyl-[acp] + Malonyl-[acyl-carrier protein]  3-Oxododecanoyl-[acp] + CO2 + Acyl-carrier protein
      R04964 (3R)-3-Hydroxydodecanoyl-[acyl-carrier protein] + NADP+  3-Oxododecanoyl-[acp] + NADPH + H+
      R04965 (3R)-3-Hydroxydodecanoyl-[acyl-carrier protein]  trans-Dodec-2-enoyl-[acp] + H2O
      R04967 Tetradecanoyl-[acp] + NADP+  trans-Tetradec-2-enoyl-[acp] + NADPH + H+
      R04968 Tetradecanoyl-[acp] + Malonyl-[acyl-carrier protein]  3-Oxohexadecanoyl-[acp] + CO2 + Acyl-carrier protein
      R04970 Hexadecanoyl-[acp] + NADP+  trans-Hexadec-2-enoyl-[acp] + NADPH + H+
      R10700 Hexadecanoyl-[acp] + CoA  Palmitoyl-CoA + Acyl-carrier protein
    2.3.1.87
      R03760 Acetyl-CoA + 2-Arylethylamine  CoA + N-Acetyl-2-arylethylamine
      R02911 Acetyl-CoA + Serotonin  CoA + N-Acetylserotonin
    2.3.1.89
      R04364 2,3,4,5-Tetrahydrodipicolinate + Acetyl-CoA + H2O  N-Acetyl-L-2-amino-6-oxopimelate + CoA
    2.3.1.90
      R00049 2 1-O-Galloyl-beta-D-glucose  D-Glucose + 1-O,6-O-Digalloyl-beta-D-glucose
    2.3.1.91
      R03075 D-Glucose + Sinapine  1-O-Sinapoyl-beta-D-glucose + Choline
    2.3.1.92
      R03323 1-O-Sinapoyl-beta-D-glucose + (S)-Malate  D-Glucose + Sinapoyl malate
    2.3.1.93
      R04205 2-Methylbut-2-enoyl-CoA + 13-Hydroxylupanine  CoA + 13-(2-Methylcrotonoyl)oxylupanine
    2.3.1.94
      R00918 Propanoyl-CoA + 6 (S)-Methylmalonyl-CoA + 6 NADPH + 6 H+  6-Deoxyerythronolide B + 7 CoA + 6 CO2 + H2O + 6 NADP+
    2.3.1.95
      R01614 3 Malonyl-CoA + p-Coumaroyl-CoA  4 CoA + Resveratrol + 4 CO2
    2.3.1.97
      R03992 Tetradecanoyl-CoA + N-Terminal-glycyl-[protein]  CoA + N-Terminal-N-tetradecanoylglycyl-[protein]
    2.3.1.98
      R02998 Chlorogenate + D-Glucarate  Quinate + 2-O-Caffeoylglucarate
    2.3.1.99
      R02195 Feruloyl-CoA + Quinate  CoA + 5-O-Feruloylquinic acid
      R01945 Caffeoyl-CoA + Quinate  CoA + Chlorogenate
    2.3.1.100
      R04022 Palmitoyl-CoA + Myelin proteolipid  CoA + Myelin proteolipid O-palmitoylprotein
    2.3.1.101
      R03390 Formylmethanofuran + 5,6,7,8-Tetrahydromethanopterin  Methanofuran + 5-Formyl-5,6,7,8-tetrahydromethanopterin
    2.3.1.102
      R03168 Acetyl-CoA + N6-Hydroxy-L-lysine  CoA + N6-Acetyl-N6-hydroxy-L-lysine
    2.3.1.103
      R00063 2 1-O-Sinapoyl-beta-D-glucose  1,2-Bis-O-sinapoyl-beta-D-glucose + D-Glucose
    2.3.1.105
      R03455 Acetyl-CoA + 1-Alkyl-sn-glycero-3-phosphate  CoA + 2-Acetyl-1-alkyl-sn-glycero-3-phosphate
    2.3.1.106
      R03965 Sinapoyl-CoA + Hydroxymalonate  CoA + Sinapoyltartronate
    2.3.1.107
      R03230 Acetyl-CoA + Deacetylvindoline  CoA + Vindoline
    2.3.1.108
      R04192 Acetyl-CoA + [alpha-Tubulin]-L-lysine  CoA + [alpha-Tubulin]-N6-acetyl-L-lysine
    2.3.1.109
      R00832 Succinyl-CoA + L-Arginine  CoA + N2-Succinyl-L-arginine
    2.3.1.110
      R02385 Feruloyl-CoA + Tyramine  CoA + N-Feruloyltyramine
    2.3.1.111
      R05189 Acyl-CoA + n Methylmalonyl-CoA + 2n NADPH + 2n H+ + Acyl-carrier protein  Multi-methyl-branched acyl-[acp] + (n+1) CoA + n CO2 + 2n NADP+ + n H2O
      R11450 Eicosanoyl-CoA + 4 Methylmalonyl-CoA + 8 NADPH + 8 H+ + Acyl-carrier protein  C32-Mycocerosyl-[acp] + 5 CoA + 4 CO2 + 8 NADP+ + 4 H2O
    2.3.1.112
      R02482 Malonyl-CoA + D-Tryptophan  CoA + N2-Malonyl-D-tryptophan
    2.3.1.113
      R00989 Malonyl-CoA + Anthranilate  CoA + N-Malonylanthranilate
    2.3.1.114
      R04050 Malonyl-CoA + 3,4-Dichloroaniline  CoA + N-(3,4-Dichlorophenyl)-malonamate
    2.3.1.115
      R06796 Biochanin A-beta-D-glucoside + Malonyl-CoA  Biochanin A 7-O-(6-O-malonyl-beta-D-glucoside) + CoA
      R04618 Malonyl-CoA + Apigenin 7-O-[beta-D-apiosyl-(1->2)-beta-D-glucoside]  CoA + Malonylapiin
      R06821 Apigenin 7-O-beta-D-glucoside + Malonyl-CoA  Apigenin 7-(6''-malonylglucoside) + CoA
      R07719 Glycitin + Malonyl-CoA  Malonylglycitin + CoA
      R07721 Daidzin + Malonyl-CoA  Malonyldaidzin + CoA
      R07731 Ononin + Malonyl-CoA  Formononetin 7-O-(6-O-malonyl-beta-D-glucoside) + CoA
      R07741 (-)-Medicocarpin + Malonyl-CoA  Medicarpin 3-O-glucoside-6'-malonate + CoA
      R07754 Trifolirhizin + Malonyl-CoA  (-)-Maackiain-3-O-glucosyl-6''-O-malonate + CoA
      R07757 Genistin + Malonyl-CoA  Malonylgenistin + CoA
    2.3.1.116
      R04356 Malonyl-CoA + Flavonol 3-O-beta-D-glucoside  CoA + Flavonol 3-O-(6-O-malonyl-beta-D-glucoside)
      R06797 Isoquercitrin + Malonyl-CoA  Quercetin 3-O-(6-O-malonyl-beta-D-glucoside) + CoA
    2.3.1.117
      R04365 Succinyl-CoA + 2,3,4,5-Tetrahydrodipicolinate + H2O  CoA + N-Succinyl-2-L-amino-6-oxoheptanedioate
    2.3.1.118
      R08386 Acetyl-CoA + N-Hydroxyarylamine  CoA + N-Acetoxyarylamine
      R04024 Acetyl-CoA + Hydroxylaminobenzene  CoA + N-(Acetyloxy)benzenamine
    2.3.1.121
      R04413 Acyl-CoA + 1-(1-Alkenyl)-sn-glycero-3-phosphoethanolamine  CoA + O-1-Alk-1-enyl-2-acyl-sn-glycero-3-phosphoethanolamine
    2.3.1.122
      R07248 2 alpha,alpha'-Trehalose 6-mycolate  alpha,alpha-Trehalose + alpha,alpha'-Trehalose 6,6'-bismycolate
      R13277 2 Trehalose monomycolate  alpha,alpha-Trehalose + Trehalose dimycolate
    2.3.1.123
      R02138 Palmitoyl-CoA + Dolichol  CoA + Dolichyl palmitate
    2.3.1.125
      R04363 Acyl-CoA + 1-Alkyl-2-acetyl-sn-glycerol  CoA + 1-O-Alkyl-2-acetyl-3-acyl-sn-glycerol
    2.3.1.126
      R01946 Caffeoyl-CoA + Isocitrate  CoA + 2-Caffeoylisocitrate
    2.3.1.127
      R00664 2 Benzoyl-CoA + L-Ornithine  2 CoA + N2,N5-Dibenzoyl-L-ornithine
    2.3.1.129
      R12920 (3R)-3-Hydroxyacyl-[acyl-carrier protein] + UDP-N-acetyl-alpha-D-glucosamine  Acyl-carrier protein + UDP-3-O-[(3R)-3-hydroxyacyl]-N-acetyl-alpha-D-glucosamine
      R04567 (3R)-3-Hydroxytetradecanoyl-[acyl-carrier protein] + UDP-N-acetyl-alpha-D-glucosamine  Acyl-carrier protein + UDP-3-O-(3-hydroxytetradecanoyl)-N-acetylglucosamine
    2.3.1.130
      R03727 Feruloyl-CoA + D-Galactarate  CoA + O-Feruloylgalactarate
    2.3.1.131
      R02899 Sinapoyl-CoA + D-Glucarate  CoA + O-Sinapoylglucarate
    2.3.1.132
      R03861 Sinapoyl-CoA + D-Glucono-1,5-lactone  CoA + O-Sinapoylglucarolactone
    2.3.1.133
      R02416 p-Coumaroyl-CoA + Shikimate  CoA + 4-Coumaroylshikimate
      R01945 Caffeoyl-CoA + Quinate  CoA + Chlorogenate
      R07432 p-Coumaroyl-CoA + Quinate  CoA + p-Coumaroyl quinic acid
      R07433 5-O-Caffeoylshikimic acid + CoA  Caffeoyl-CoA + Shikimate
    2.3.1.134
      R04474 2 1,2-Diacyl-3-beta-D-galactosyl-sn-glycerol  2-Acyl-3-O-(beta-D-galactosyl)-sn-glycerol + Acyl1-monogalactosyl-diacylglycerol
    2.3.1.135
      R04514 Phosphatidylcholine + Retinol-(cellular-retinol-binding-protein)  2-Acyl-sn-glycero-3-phosphocholine + Retinyl-ester-(cellular-retinol-binding-protein)
      R08387 Phosphatidylcholine + Retinol  2-Acyl-sn-glycero-3-phosphocholine + Retinyl ester
      R08389 Palmitoylphosphatidylcholine + 11-cis-Retinol  11-cis-Retinyl palmitate + 2-Acyl-sn-glycero-3-phosphocholine
    2.3.1.136
      R04484 Acetyl-CoA + alpha-2,8-Linked polymer of sialic acid  CoA + Polysialic acid acetylated at O-7
      R07249 Acetyl-CoA + alpha-2,8-Linked polymer of sialic acid  CoA + Polysialic acid acetylated at O-9
    2.3.1.137
      R03779 Octanoyl-CoA + L-Carnitine  CoA + L-Octanoylcarnitine
    2.3.1.138
      R01944 Caffeoyl-CoA + Putrescine  CoA + N-Caffeoylputrescine
    2.3.1.139
      R02375 Palmitoyl-CoA + Ecdysone  CoA + Ecdysone palmitate
    2.3.1.140
      R03374 Caffeoyl-CoA + (R)-3-(3,4-Dihydroxyphenyl)lactate  CoA + Rosmarinate
    2.3.1.141
      R04473 Acyl-[acyl-carrier protein] + 2-Acyl-3-O-(beta-D-galactosyl)-sn-glycerol  Acyl-carrier protein + 1,2-Diacyl-3-beta-D-galactosyl-sn-glycerol
    2.3.1.142
      R04021 Palmitoyl-CoA + Mucus glycoprotein  CoA + O-Palmitoylglycoprotein
    2.3.1.143
      R04498 1-O-Galloyl-beta-D-glucose + 1,2,3,6-Tetrakis-O-galloyl-beta-D-glucose  D-Glucose + Pentagalloylglucose
    2.3.1.144
      R02453 Benzoyl-CoA + Anthranilate  CoA + N-Benzoylanthranilate
    2.3.1.145
      R03994 (E,E)-Piperoyl-CoA + Piperidine  CoA + Piperine
    2.3.1.146
      R02505 3 Malonyl-CoA + Cinnamoyl-CoA  4 CoA + Pinosylvin + 4 CO2
    2.3.1.147
      R04720 1-Alkyl-2-arachidonyl-sn-glycero-3-phosphocholine + 1-Alkyl-2-lyso-sn-glycero-3-phosphoethanolamine  1-Alkyl-2-arachidonyl-sn-glycero-3-phosphoethanolamine + 1-Organyl-2-lyso-sn-glycero-3-phosphocholine
    2.3.1.148
      R04721 1-Radyl-2-acyl-sn-glycero-3-phosphocholine + 1-Alkyl-2-lyso-sn-glycero-3-phosphoethanolamine  1-Alkyl-2-acylglycerophosphoethanolamine + 1-Organyl-2-lyso-sn-glycero-3-phosphocholine
    2.3.1.149
      R04722 2-Acetyl-1-alkyl-sn-glycero-3-phosphocholine + 1-Organyl-2-lyso-sn-glycero-3-phospholipid  1-Radyl-2-acetyl-sn-glycero-3-phospholipid + 1-Organyl-2-lyso-sn-glycero-3-phosphocholine
    2.3.1.150
      R04723 Acetyl-CoA + Salutaridinol  CoA + 7-O-Acetylsalutaridinol
    2.3.1.151
      R04709 3 Malonyl-CoA + 3-Hydroxybenzoyl-CoA  4 CoA + 2,3',4,6-Tetrahydroxybenzophenone + 3 CO2
    2.3.1.152
      R04411 trans-Cinnamoyl beta-D-glucoside + Alcohol  Alkyl cinnamate + D-Glucose
      R04409 trans-Cinnamoyl beta-D-glucoside + Methanol  Methyl cinnamate + D-Glucose
      R04410 trans-Cinnamoyl beta-D-glucoside + Ethanol  Ethyl cinnamate + D-Glucose
      R05061 trans-Cinnamoyl beta-D-glucoside + Propane-1-ol  Propyl cinnamate + D-Glucose
    2.3.1.153
      R05163 p-Coumaroyl-CoA + Anthocyanidin-3,5-diglucoside  CoA + Anthocyanidin 3-glucoside-5-hydroxycinnamoylglucoside
      R07880 Pelargonin + p-Coumaroyl-CoA  Pelargonidin 3-O-beta-D-glucoside 5-O-(6-coumaroyl-beta-D-glucoside) + CoA
      R07882 Cyanidin 3,5-O-diglucoside + p-Coumaroyl-CoA  Cyanidin 3-O-beta-D-glucoside 5-O-(6-coumaroyl-beta-D-glucoside) + CoA
      R07883 Delphinidin 3,5-diglucoside + p-Coumaroyl-CoA  Delphinidin 3-O-beta-D-glucoside 5-O-(6-coumaroyl-beta-D-glucoside) + CoA
      R07930 Pelargonin + Caffeoyl-CoA  Pelargonidin 3-glucoside 5-caffeoylglucoside + CoA
      R07931 Cyanidin 3,5-O-diglucoside + Caffeoyl-CoA  Cyanidin 3-glucoside 5-caffeoylglucoside + CoA
      R07944 Delphinidin 3,5-diglucoside + Caffeoyl-CoA  Delphinidin 3-glucoside 5-caffoyl-glucoside + CoA
    2.3.1.155
      R03991 Tetradecanoyl-CoA + Acetyl-CoA  CoA + 3-Oxopalmitoyl-CoA
    2.3.1.156
      R05331 3-Methylbutanoyl-CoA + 3 Malonyl-CoA  4 CoA + 3 CO2 + Phlorisovalerophenone
      R11584 2-Methylpropanoyl-CoA + 3 Malonyl-CoA  4 CoA + 3 CO2 + Phlorisobutyrophenone
    2.3.1.157
      R05332 Acetyl-CoA + alpha-D-Glucosamine 1-phosphate  CoA + N-Acetyl-alpha-D-glucosamine 1-phosphate
    2.3.1.158
      R05333 Phospholipid + 1,2-Diacyl-sn-glycerol  Lysophospholipid + Triacylglycerol
    2.3.1.159
      R07250 3 Malonyl-CoA + N-Methylanthraniloyl-CoA  4 CoA + 1,3-Dihydroxy-N-methylacridone + 3 CO2 + H2O
    2.3.1.160
      R05876 Acetyl-CoA + 16-Epivellosimine  CoA + Vinorine
    2.3.1.161
      R07251 9 Malonyl-CoA + 11 NADPH + 10 H+ + S-Adenosyl-L-methionine + Acyl-carrier protein  Dihydromonacolin L-[acyl-carrier protein] + 9 CoA + 9 CO2 + 11 NADP+ + S-Adenosyl-L-homocysteine + 6 H2O
    2.3.1.162
      R06307 Taxa-4(20),11(12)-dien-5alpha-ol + Acetyl-CoA  Taxa-4(20),11(12)-dien-5alpha-yl acetate + CoA
    2.3.1.163
      R07252 Acetyl-CoA + 10-Desacetyltaxuyunnanin C  CoA + Taxuyunnanin C
    2.3.1.164
      R04868 Isopenicillin N + Phenylacetyl-CoA + H2O  Penicillin G + L-2-Aminoadipate + CoA
      R06361 Isopenicillin N + Acyl-CoA + H2O  Penicillin + CoA + L-2-Aminoadipate
    2.3.1.165
      R07253 Acetyl-CoA + 3 Malonyl-CoA + NADPH + H+  6-Methylsalicylate + 4 CoA + 3 CO2 + NADP+ + H2O
    2.3.1.166
      R06310 10-Deacetyl-2-debenzoylbaccatin III + Benzoyl-CoA  10-Deacetylbaccatin III + CoA
    2.3.1.167
      R06311 10-Deacetylbaccatin III + Acetyl-CoA  Baccatin III + CoA
    2.3.1.168
      R02662 2-Methylpropanoyl-CoA + Enzyme N6-(dihydrolipoyl)lysine  CoA + [Dihydrolipoyllysine-residue (2-methylpropanoyl)transferase] S-(2-methylpropanoyl)dihydrolipoyllysine
      R03174 (S)-2-Methylbutanoyl-CoA + Enzyme N6-(dihydrolipoyl)lysine  CoA + [Dihydrolipoyllysine-residue (2-methylpropanoyl)transferase] S-(2-methylbutanoyl)dihydrolipoyllysine
      R04097 3-Methylbutanoyl-CoA + Enzyme N6-(dihydrolipoyl)lysine  CoA + [Dihydrolipoyllysine-residue (2-methylpropanoyl)transferase] S-(3-methylbutanoyl)dihydrolipoyllysine
      R10998 Propanoyl-CoA + Enzyme N6-(dihydrolipoyl)lysine  CoA + Enzyme N6-(S-propyldihydrolipoyl)lysine
    2.3.1.169
      R08433 Acetyl-CoA + Co(I) corrinoid protein + H+  CO + Methyl-Co(III) corrinoid protein + CoA
      R09317 Methyl-Co(III) corrinoid protein + CoA + CO2 + Reduced ferredoxin  Acetyl-CoA + Co(I) corrinoid protein + H2O + Oxidized ferredoxin
      R10243 Tetrahydrofolate + Acetyl-CoA  5-Methyltetrahydrofolate + CoA + CO
    2.3.1.170
      R06568 p-Coumaroyl-CoA + 3 Malonyl-CoA + NADPH + H+  Isoliquiritigenin + 4 CoA + 3 CO2 + NADP+ + H2O
    2.3.1.171
      R07255 Malonyl-CoA + Anthocyanidin 3-O-beta-D-glucoside  CoA + Anthocyanidin 3-O-(6-O-malonyl-beta-D-glucoside)
      R06801 Pelargonidin 3-O-glucoside + Malonyl-CoA  Pelargonidin 3-O-(6-O-malonyl-beta-D-glucoside) + CoA
      R06817 Cyanidin 3-O-glucoside + Malonyl-CoA  Cyanidin 3-O-(6-O-malonyl-beta-D-glucoside) + CoA
      R07938 Delphinidin 3-O-glucoside + Malonyl-CoA  Delphinidin 3-O-(6''-O-malonyl)-beta-D-glucoside + CoA
    2.3.1.172
      R06799 Pelargonidin 3-O-(6-caffeoyl-beta-D-glucoside) 5-O-beta-D-glucoside + Malonyl-CoA  4'''-Demalonylsalvianin + CoA
      R07910 Cyanidin 3-O-(6-O-p-coumaroyl)glucoside-5-O-glucoside + Malonyl-CoA  Malonylshisonin + CoA
    2.3.1.173
      R06806 Kaempferol 3-sophorotrioside + p-Coumaroyl-CoA  Kaempferol 3-O-[6-(4-coumaroyl)-beta-D-glucosyl-(1->2)-beta-D-glucosyl-(1->2)-beta-D-glucoside] + CoA
    2.3.1.174
      R00829 Succinyl-CoA + Acetyl-CoA  CoA + 3-Oxoadipyl-CoA
    2.3.1.175
      R03064 Cephalosporin C + CoA  Deacetylcephalosporin C + Acetyl-CoA
    2.3.1.176
      R03719 Propanoyl-CoA + Choloyl-CoA  CoA + 3alpha,7alpha,12alpha-Trihydroxy-5beta-24-oxocholestanoyl-CoA
      R04811 Propanoyl-CoA + Chenodeoxycholoyl-CoA  CoA + 3alpha,7alpha-Dihydroxy-5beta-24-oxocholestanoyl-CoA
      R05330 4,8,12-Trimethyltridecanoyl-CoA + Propanoyl-CoA  3-Oxopristanoyl-CoA + CoA
      R07937 (4Z,7Z,10Z,13Z,16Z,19Z)-Docosahexaenoyl-CoA + Acetyl-CoA  CoA + (6Z,9Z,12Z,15Z,18Z,21Z)-3-Oxotetracosahexaenoyl-CoA
      R07953 (4Z,7Z,10Z,13Z,16Z)-Docosapentaenoyl-CoA + Acetyl-CoA  CoA + (6Z,9Z,12Z,15Z,18Z)-3-Oxotetracosapentaenoyl-CoA
    2.3.1.177
      R09621 3 Malonyl-CoA + Benzoyl-CoA  4 CoA + 3,5-Dihydroxybiphenyl + 4 CO2
    2.3.1.178
      R06978 L-2,4-Diaminobutanoate + Acetyl-CoA  N(gamma)-Acetyldiaminobutyrate + CoA
    2.3.1.179
      R02768 Acyl-[acyl-carrier protein] + Malonyl-[acyl-carrier protein]  3-Oxoacyl-[acyl-carrier protein] + CO2 + Acyl-carrier protein
      R04355 Acetyl-[acyl-carrier protein] + Malonyl-[acyl-carrier protein]  Acetoacetyl-[acp] + CO2 + Acyl-carrier protein
      R04726 Dodecanoyl-[acyl-carrier protein] + Malonyl-[acyl-carrier protein]  3-Oxotetradecanoyl-[acp] + CO2 + Acyl-carrier protein
      R04952 Butyryl-[acp] + Malonyl-[acyl-carrier protein]  3-Oxohexanoyl-[acp] + CO2 + Acyl-carrier protein
      R04957 Hexanoyl-[acp] + Malonyl-[acyl-carrier protein]  3-Oxooctanoyl-[acp] + CO2 + Acyl-carrier protein
      R04960 Octanoyl-[acp] + Malonyl-[acyl-carrier protein]  3-Oxodecanoyl-[acp] + CO2 + Acyl-carrier protein
      R04963 Decanoyl-[acp] + Malonyl-[acyl-carrier protein]  3-Oxododecanoyl-[acp] + CO2 + Acyl-carrier protein
      R04968 Tetradecanoyl-[acp] + Malonyl-[acyl-carrier protein]  3-Oxohexadecanoyl-[acp] + CO2 + Acyl-carrier protein
      R07762 Hexadecanoyl-[acp] + Malonyl-[acyl-carrier protein]  3-Oxostearoyl-[acp] + Acyl-carrier protein + CO2
      R10115 Malonyl-[acp] methyl ester + Malonyl-[acyl-carrier protein]  3-Ketoglutaryl-[acp] methyl ester + CO2 + Acyl-carrier protein
      R10119 Glutaryl-[acp] methyl ester + Malonyl-[acyl-carrier protein]  3-Ketopimeloyl-[acp] methyl ester + CO2 + Acyl-carrier protein
    2.3.1.180
      R10707 Acetyl-CoA + Malonyl-[acyl-carrier protein]  Acetoacetyl-[acp] + CoA + CO2
    2.3.1.181
      R07766 Octanoyl-[acp] + [Lipoyl-carrier protein]-L-lysine  [Protein]-N6-(octanoyl)-L-lysine + Acyl-carrier protein
      R07769 Lipoyl-[acp] + [Lipoyl-carrier protein]-L-lysine  Protein N6-(lipoyl)lysine + Acyl-carrier protein
      R12427 Octanoyl-[acp] + Lipoyl-carrier protein E2  [Lipoyl-carrier protein E2]-N6-octanoyl-L-lysine + Acyl-carrier protein
      R12428 Octanoyl-[acp] + Glycine cleavage system H  [Glycine cleavage system H]-N6-octanoyl-L-lysine + Acyl-carrier protein
    2.3.1.183
      R08938 Acetyl-CoA + L-Phosphinothricin  CoA + N-Acetylphosphinothricin
      R08871 Demethylphosphinothricin + Acetyl-CoA  N-Acetyldemethylphosphinothricin + CoA
    2.3.1.184
      R08940 Acyl-[acyl-carrier protein] + S-Adenosyl-L-methionine  Acyl-carrier protein + 5'-Methylthioadenosine + N-Acyl-L-homoserine lactone
      R08939 Butyryl-[acp] + S-Adenosyl-L-methionine  Acyl-carrier protein + 5'-Methylthioadenosine + N-Butyryl-L-homoserine lactone
    2.3.1.185
      R08712 Acyl-CoA + Tropine  CoA + O-Acyltropine
      R06735 Acetyl-CoA + Tropine  CoA + Acetyltropine
    2.3.1.186
      R08713 Acyl-CoA + Pseudotropine  CoA + O-Acylpseudotropine
      R06736 Acetyl-CoA + Pseudotropine  CoA + Acetylpseudotropine
    2.3.1.187
      R08944 Acetyl-[acyl-carrier protein] + Malonate  Malonyl-[acyl-carrier protein] + Acetate
    2.3.1.188
      R09106 Feruloyl-CoA + 16-Hydroxypalmitate  CoA + 16-Feruloyloxypalmitate
    2.3.1.189
      R09622 1-O-[2-(L-Cysteinamido)-2-deoxy-alpha-D-glucopyranosyl]-1D-myo-inositol + Acetyl-CoA  Mycothiol + CoA
    2.3.1.190
      R09524 Acetoin + CoA + NAD+  Acetaldehyde + Acetyl-CoA + NADH + H+
      R13177 (R)-Acetoin + CoA + NAD+  Acetaldehyde + Acetyl-CoA + NADH + H+
    2.3.1.191
      R12803 (3R)-3-Hydroxyacyl-[acyl-carrier protein] + UDP-3-O-[(3R)-3-hydroxyacyl]-alpha-D-glucosamine  UDP-2-N,3-O-bis[(3R)-3-hydroxyacyl]-alpha-D-glucosamine + Acyl-carrier protein
      R04550 UDP-3-O-(3-hydroxytetradecanoyl)-D-glucosamine + (3R)-3-Hydroxytetradecanoyl-[acyl-carrier protein]  UDP-2,3-bis(3-hydroxytetradecanoyl)glucosamine + Acyl-carrier protein
    2.3.1.192
      R05841 Phenylacetyl-CoA + Glycine  Phenylacetylglycine + CoA
    2.3.1.194
      R09527 Acetyl-CoA + Malonyl-CoA  Acetoacetyl-CoA + CoA + CO2
    2.3.1.195
      R09631 Acetyl-CoA + 3-Hexenol  (3Z)-Hex-3-en-1-yl acetate + CoA
    2.3.1.196
      R09528 Benzoyl-CoA + Benzyl alcohol  Benzyl benzoate + CoA
    2.3.1.197
      R09873 Acetyl-CoA + dTDP-3-amino-3,6-dideoxy-alpha-D-galactopyranose  CoA + dTDP-3-acetamido-3,6-dideoxy-alpha-D-galactopyranose
    2.3.1.198
      R06872 sn-Glycerol 3-phosphate + Acyl-CoA  2-Acyl-sn-glycerol 3-phosphate + CoA
    2.3.1.199
      R10825 Very-long-chain acyl-CoA + Malonyl-CoA  Very-long-chain 3-oxoacyl-CoA + CO2 + CoA
      R07758 Malonyl-CoA + Palmitoyl-CoA  3-Oxostearoyl-CoA + CoA + CO2
      R07762 Hexadecanoyl-[acp] + Malonyl-[acyl-carrier protein]  3-Oxostearoyl-[acp] + Acyl-carrier protein + CO2
      R09419 Malonyl-CoA + Acyl-CoA  3-Oxoacyl-CoA + CoA + CO2
    2.3.1.200
      R12426 Lipoylprotein + Lipoyl-carrier protein E2  Glycine cleavage system H + Enzyme N6-(lipoyl)lysine
    2.3.1.201
      R10100 Acetyl-CoA + UDP-2-acetamido-3-amino-2,3-dideoxy-alpha-D-glucuronate  CoA + UDP-2,3-diacetamido-2,3-dideoxy-alpha-D-glucuronate
    2.3.1.202
      R09842 UDP-4-amino-4,6-dideoxy-N-acetyl-beta-L-altrosamine + Acetyl-CoA  UDP-2,4-bis(acetamido)-2,4,6-trideoxy-beta-L-altropyranose + CoA
    2.3.1.203

This hierarchy is Enzymatic Reactions.
KEGG BRITE hierarchy br08201
